A biosynthetic gene cluster
Organism: Pyricularia oryzae 70-15 (NCBI taxon 242507)
Biosynthetic class: NRPS, Type I; PKS
Locus: CM001233.1, positions 5799814-5813348
Annotation: completeness unknown, quality questionable.

Genes, in cluster order
- MGG_07800 (EHA53210.1): hypothetical protein
- MGG_16932 (EHA53211.1): hypothetical protein
- MGG_07802 (EHA53212.1): hypothetical protein. predicted role: transport
- MGG_07803 (EHA53213.1): D-alanine-poly(phosphoribitol) ligase subunit 1. predicted role: biosynthetic; domain order Condensation_Starter - AMP-binding - PP-binding - PKS_KS(Trans-AT-KS)

Assembly line
Module Unk01 on MGG_07803 (NRPS type1): adenylation selecting isoleucine [Structure-based inference; Steady-state kinetics]

References: PMID 26503170, PMID 28820236, PMID 32565425, doi:10.1038/ncomms9758, doi:10.1074/jbc.RA120.013105, doi:10.1021/jm00328a015, doi:10.1038/2001338a0

This cluster makes tenuazonic acid (MIBiG BGC0002158).

Compounds
- tenuazonic acid: SMILES CC[C@H](C)[C@H]1C(=C(C(=O)N1)C(=O)C)O; bioactivity: cytotoxic at 4.0 micromolar, antibacterial, antiviral at 100.0 µg/mL, antitumor; database ids pubchem:54683011, chemspider:19953674, npatlas:NPA015602